AciB, Cytochrome P450 (MITE MITE0000496; uniprot UPI00194451D2, genpept GAA4216681.1)

Cofactors: Heme, Fe
Biaryl bond formation between YxY motif

Reaction 1: biaryl bond formation. AciB catalyses C–C bond formation between Tyr3C-Tyr5C of a synthetic Nle-RYWY substrate
  CCCCC([NH3+])C(=O)NC(CCCNC(=N)N)C(=O)NC(Cc1ccc(O)cc1)C(=O)NC(Cc1c[nH]c2ccccc12)C(=O)NC(Cc1ccc(O)cc1)C(=O)O => CCCCC([NH3+])C(=O)NC(CCCNC(=N)N)C(=O)NC1Cc2ccc(O)c(c2)-c2cc(ccc2O)CC(C(=O)O)NC(=O)C(Cc2c[nH]c3ccccc23)NC1=O
  reaction SMARTS: [#8:1]=[#6:2](-[#7:9]-[#6:10](-[#6:18](=[#8:58])-[#7:19]-[#6:20](-[#6:29](=[#8:57])-[#7:30]-[#6:31](-[#6:42](=[#8:56])-[#7:43]-[#6:44](-[#6:53](=[#8:55])-[#8:54])-[#6:45]-[#6:46]1:[#6:51]:[#6:50]:[#6:49](-[#8:52]):[#6:48]:[#6:47]:1)-[#6:32]-[#6:33]1:[#6:41]2:[#6:36](:[#6:37]:[#6:38]:[#6:39]:[#6:40]:2):[#7:35]:[#6:34]:1)-[#6:21]-[#6:22]1:[#6:27]:[#6:26]:[#6:25](-[#8:28]):[#6:24]:[#6:23]:1)-[#6:11]-[#6:12]-[#6:13]-[#7:14]-[#6:15](=[#7:17])-[#7:16])-[#6:3](-[#6:5]-[#6:6]-[#6:7]-[#6:8])-[#7;+:4]>>[#8:1]=[#6:2](-[#7:9]-[#6:10](-[#6:18](=[#8:58])-[#7:19]-[#6:20]1-[#6:29](=[#8:57])-[#7:30]-[#6:31](-[#6:42](=[#8:56])-[#7:43]-[#6:44](-[#6:53](=[#8:55])-[#8:54])-[#6:45]-[#6:46]2:[#6:51]:[#6:50](-[#6:26]3:[#6:25](-[#8:28]):[#6:24]:[#6:23]:[#6:22](:[#6:27]:3)-[#6:21]-1):[#6:49](-[#8:52]):[#6:48]:[#6:47]:2)-[#6:32]-[#6:33]1:[#6:41]2:[#6:36](:[#6:37]:[#6:38]:[#6:39]:[#6:40]:2):[#7:35]:[#6:34]:1)-[#6:11]-[#6:12]-[#6:13]-[#7:14]-[#6:15](=[#7:17])-[#7:16])-[#6:3](-[#6:5]-[#6:6]-[#6:7]-[#6:8])-[#7;+:4]
  evidence: In vitro assay; doi:10.1021/jacsau.6c00500

References: doi:10.1021/jacsau.6c00500